Source: MetaCyc pathway diagram

Processes:
1. L-idonate + NAD(P)+ <=> 5-dehydro-D-gluconate + NAD(P)H + H+
   catalysed by: IdnD
2. H+ + 5-dehydro-D-gluconate + NAD(P)H <=> NAD(P)+ + D-gluconate
   catalysed by: IdnO
3. ATP + D-gluconate => D-gluconate 6-phosphate + H+ + ADP
   catalysed by: GntK; gluconate kinase; C9orf103; IdnK

Pathway name: L-idonate degradation

Identifier: IDNCAT-PWY
